Proteomic approaches to analyzing hepatitis C virus biology
Proteomic approaches to analyzing hepatitis C virus biology. Florian Douam, et al. Proteomics. ;15(12):2051-2065. PMC4559851, F1

The HCV life cycle steps targeted by proteomic approaches are presented. Following virus entry, viral RNA is released into the host cytosol and translated as a large polyprotein (polyprotein translation). Non-structural proteins processing (polyprotein processing) then allow the formation of viral replication complexes (membranous web) and production of new viral RNA copies (viral replication). Viral particles are then assembled into ER-derived membranes through tight interactions with lipid metabolism (viral assembly) before viral particle maturation and particle budding (virus production maturation and egress) out of the cells via the secretory pathway. Red arrows link the different HCV life cycle steps (red rectangles or squares) to the proteomic tools (written in red) used to decipher these steps. RNA translation and viral assembly steps are enlarged. The fundamental purpose for using proteomic approaches for each step of the HCV life cycle is mentioned in italic. In addition, proteomic approaches used to decrypt virus association with lipoproteins, as well as to characterize virus cross-talks with host innate immune responses are also presented. MS, Mass spectrometry; MALDI/TOF, Matrix-assisted laser desorption /ionization time of flight mass spectrometry; SILAC, Stable isotope labeling by amino acids in cell culture; Co-Ip, Co-immunoprecipitation; 1/2DE, 1 or 2 dimensional electrophoresis; ABPP, Activity-based protein profiling; LC, Liquid chromatography.
